Pyridoxal 5'-phosphate biosynthesis in Corynebacterium glutamicum (strain ATCC 13032 / DSM 20300 / JCM 1318 / BCRC 11384 / CCUG 27702 / LMG 3730 / NBRC 12168 / NCIMB 10025 / NRRL B-2784 / 534)

Class: Cofactor biosynthesis

Member: Pyridoxal 5'-phosphate synthase subunit PdxS, gene pdxS (Cgl0788), UniProt P82134, EC 4.3.3.6
  aldehydo-D-ribose 5-phosphate + D-glyceraldehyde 3-phosphate + L-glutamine = pyridoxal 5'-phosphate + L-glutamate + phosphate + 3 H2O + H(+) [RHEA:31507]
  Evidence for the pathway: by sequence model
Member: Pyridoxal 5'-phosphate synthase subunit PdxT, gene pdxT (Cgl0789), UniProt Q8NS90, EC 4.3.3.6, 3.5.1.2
  aldehydo-D-ribose 5-phosphate + D-glyceraldehyde 3-phosphate + L-glutamine = pyridoxal 5'-phosphate + L-glutamate + phosphate + 3 H2O + H(+) [RHEA:31507]
  L-glutamine + H2O = L-glutamate + NH4(+) [RHEA:15889]
  Function: Catalyzes the hydrolysis of glutamine to glutamate and ammonia as part of the biosynthesis of pyridoxal 5'-phosphate. The resulting ammonia molecule is channeled to the active site of PdxS.
  Evidence for the pathway: by sequence model
